# MerR family transcriptional regulator, glutamine synthetase repressor
KEGG ortholog K03713
Symbol: glnR

## Functional classification
- KEGG Orthology (KO) > Brite Hierarchies > Protein families: genetic information processing > Transcription factors
- Transcription factors > Prokaryotic type > Helix-turn-helix > MerR family

## Genes in model organisms
- Bacillus subtilis subsp. subtilis 168: glnR

## Cross-references
- COG: COG0789

## References
- Nakano Y and Kimura K. Purification and characterization of a repressor for the Bacillus cereus glnRA operon. J Biochem 109:223-8 (1991) PMID:1677938
